mannose-6-phosphate isomerase (EC 5.3.1.8): catalytic mechanism

Several aerobic crenarcheaons, including Pyrobaculum aerophilum, contain an isomerase that converts both glucose-6-phosphate and mannose-6-phosphate (G6P and M6P, which are C2 epimers) into fructose-6-phosphate. Most organisms contain only highly specific phosphoglucose and phosphomannose isomerases (PGIs and PMIs), which only accept either glucose or mannose as a substrate. These dual specificity isomerases share very low sequence identity with 'conventional' PGIs or PMIs, but structure is conserved, especially at the active site, supporting a common mechanism. They belong to the larger PGI superfamily.
Reference protein: Bifunctional phosphoglucose/phosphomannose isomerase, pgi/pmi (Q8ZWV0) of Pyrobaculum aerophilum (strain ATCC 51768 / DSM 7523 / JCM 9630 / CIP 104966 / NBRC 100827 / IM2)
Reaction: D-mannopyranose 6-phosphate(2-) (CHEBI:58735) => D-fructofuranose 6-phosphate(2-) (CHEBI:61527)

Mechanism proposal 1 (rating 3 of 3): Lys 248 is deprotonates the C1 hydroxyl group. This leads to concomitant ring opening and protonation of the ring oxygen by His 219. Rotation takes place around the C3-C4 bond, and also C2-C3 for the M6P mechanism (this is forbidden in conventional PGIs by a glutamate residue). Glu 203 abstracts the C2 proton, leading to cis-enediolate formation. In the PGI mechanism, this cis-enediolate is stabilised by Arg 135. The C1 enolate oxygen deprotonates the C2 enol. Glu 203 protonates C1, reducing the C1=C2 bond while the C2 hydroxyl is oxidised to a carbonyl. Rotation about the C3-C4 bond occurs. His 219 deprotonates the C5 hydroxyl (formerly the ring oxygen). This is concomitant with the attack of the C5 hydroxyl oxygen on the new C2 carbonyl, which is protonated by Lys 248 (ring closure). The product is fructose-6-phosphate.
Step 1. Lys 298 accepts a proton from the C1 hydroxyl. The ring oxygen accepts a proton from His 219. This leads to the ring opening. Following this step there is a 180 degree rotation about the C3-C4 bond followed by rotation about the C2-C3 bond.
Step 2. Glu 203 accepts a proton from C2. This leads to the formation of a cis-enediolate intermediate stabilized by Arg 135. Following this step there is rotation about the C2-C3 bond.
Step 3. The C=C bond of the enediolate intermediate accepts a proton from Glu 203. Simultaneously, there is an intramolecular proton transfer where C1 oxygen accepts a proton from the C2 hydroxyl. These proton transfers lead to a second tautomerization, forming a keto group on C2 and a hydroxyl group on C1. Following this step there is a 180 degree rotation about the C3-C4 bond.
Step 4. The ring closes in the reverse process of step 1. This creates the final product: D-fructose 6-phosphate.
Chemical components: cyclisation, intramolecular nucleophilic addition, native state of enzyme regenerated, overall product formed, assisted keto-enol tautomerisation, decyclisation, overall reactant used, proton transfer
References: Structural Basis for Phosphomannose Isomerase Activity in Phosphoglucose Isomerase fromPyrobaculum aerophilum: A Subtle Difference between Distantly Related Enzymes† (PMID:15518558)

Catalytic residues:
- Glu203 (Glu203 in PDB 1x9h chain A, CATH 3.40.50.10490): proton acceptor, proton donor
- Arg135 (Arg135 in PDB 1x9h chain A, CATH 3.40.50.10490): electrostatic stabiliser
- His219 (His219 in PDB 1x9h chain B, CATH 3.40.50.10490): proton acceptor, proton donor
- Lys298 (Lys298 in PDB 1x9h chain A, CATH 3.40.50.10490): proton acceptor, proton donor
